4-hydroxymandelate degradation

Source: MetaCyc pathway diagram

Processes:
1. (R)-4-hydroxymandelate => (S)-4-hydroxymandelate
   catalysed by: MdlA; MdlA (needs or is activated by Mn2+, Mg2+, Co2+, Ni2+) (inhibited by EDTA, phosphate, fluoride, diphosphate)
2. an electron-transfer quinone + (S)-4-hydroxymandelate => 2-(4-hydroxyphenyl)-2-oxoacetate + an electron-transfer quinol
   catalysed by: MdlB [membrane]; MdlB
3. H+ + 2-(4-hydroxyphenyl)-2-oxoacetate => CO2 + 4-hydroxybenzaldehyde
   catalysed by: MdlC; benzoylformate decarboxylase
4. 4-hydroxybenzaldehyde + H2O + NAD+ => 4-hydroxybenzoate + 2 H+ + NADH
   catalysed by: 4-hydroxybenzaldehyde dehydrogenase; 4-hydroxybenzoate dehydrogenase
5. NADP+ + 4-hydroxybenzaldehyde + H2O => 2 H+ + NADPH + 4-hydroxybenzoate
   catalysed by: PchA; MdlD; NADP+-benzaldehyde dehydrogenase (needs or is activated by Rb+, K+, ammonium) (inhibited by N-ethylmaleimide, p-hydroxymercuribenzoate)
6. 4-hydroxybenzoate + H+ + O2 + NADPH => protocatechuate + H2O + NADP+
   catalysed by: PobA; 4-hydroxybenzoate hydroxylase; PobA (needs or is activated by FAD) (inhibited by 4-aminobenzoate, iodoacetate, benzoate, 3-hydroxybenzoate, 4-fluorobenzoate, p-hydroxymercuribenzoate, protocatechuate, salicylate); PobA (needs or is activated by FAD) (inhibited by iodide, 4-aminobenzoate, 4-coumarate, 4-hydroxybenzaldehyde, chloride); 4-hydroxybenzoate 3-monooxygenase

Identifier: 4-HYDROXYMANDELATE-DEGRADATION-PWY
